Molecular pathogenesis of SARS-CoV-2
Oxidative Stress and Inflammation in COVID-19-Associated Sepsis: The Potential Role of Anti-Oxidant Therapy in Avoiding Disease Progression. Jesús Beltrán-García, et al. Antioxidants (Basel). 2020 Oct;9(10):936. PMC7599810, F1

Molecular pathogenesis of SARS-CoV-2. SARS-CoV-2 virus can bind to specific receptors in host cells, such as alveolar epithelial cells or immune cells, by mediating an inflammatory cascade through inflammasome activation, usually through NLRP3, and by damaging, or even killing, host cells. Immune host cells, like macrophages and monocytes, are activated by the virus on a direct or indirect pathway, and contribute to the host response by causing inflammation and a cytokine storm. Other immune cells, such as NK cells and T-cells, can contribute to the immune response. On the other hand, Ang II is processed by ACE2 into Ang I-7. Ang II contributes to ROS production in an NAD(P)H-dependent mechanism thanks to the ACE2–Ang-(1–7)–Mas axis. AT1R mediates the production of ROS through a mechanism dependent on NADH and NADPH oxidases. ROS contributes to nuclear factor-kB (NF-κB) and TXNIP overexpression. NF-κB increases the expression of NLRP3, pro-IL-18, and pro-IL-1β whilst TXNIP modulates the structure of NLRP3, thereby allowing NLRP3 inflammasome assembly and facilitating pro-caspase-1 (pro-casp-1) autocleavage. Arrows denote activation. ACE2: angiotensin-converting enzyme 2; GM-CSF: Granulocyte-macrophage colony-stimulating factor; TNF: Tumor Necrosis Factor; INFγ: Interferon gamma; IL-R: Interleukin Receptor; AT1R: Angiotensin type 1; NADPH oxidase: nicotinamide adenine dinucleotide phosphate oxidase; ROS: reactive oxygen species. TXNIP: thioredoxin interacting/inhibiting protein. This figure is adapted from the work of Merad et al. [].

Candidate Homo sapiens genes, from OCR of the figure and alias matching: ACE, ACE2, NLRP3
